A lipid-related gene of Danio rerio (LIPID MAPS Proteome Database).

Subcellular Location: Cell membrane ; Multi-pass membrane protein .
GO function: G-protein coupled receptor activity (ISS); vasoactive intestinal polypeptide receptor activity (IEA)
GO process: adenylate cyclase-modulating G-protein coupled receptor signaling pathway (IDA); phospholipase C-activating G-protein coupled receptor signaling pathway (IDA)
GO component: integral component of membrane (IEA); plasma membrane (IEA)
Domains: GPCR, family 2-like; GPCR_2_PACAP_1_rcpt; GPCR_2_extracellular_dom; GPCR_2_secretin-like; GPCR_2_secretin-like_CS

Name of this entry: adcyap1r1a, adenylate cyclase activating polypeptide 1a (pituitary) receptor type I (Danio rerio).